Maea (MGI:MGI:1891748)
Organism: Mus musculus
Type: Gene Ontology causal activity model

Annotated activities:
- Maea has actin binding [PMID 16707498]
- Maea acts causally upstream of or within erythrocyte development [PMID 16707498]
- Maea acts causally upstream of or within enucleate erythrocyte development [PMID 16707498]
- Maea acts causally upstream of or within cytoskeleton organization [PMID 16707498]
Other statements:
- Maea (located in actin cytoskeleton) [PMID 16707498]